# DNA polymerase epsilon subunit 4
KEGG ortholog K03506
Symbol: POLE4
EC: 2.7.7.7

Pathways
DNA replication (map03030)
Base excision repair (map03410)
Nucleotide excision repair (map03420)

Functional classification
KEGG Orthology (KO) > Brite Hierarchies > Protein families: genetic information processing > DNA replication proteins
KEGG Orthology (KO) > Brite Hierarchies > Protein families: genetic information processing > DNA repair and recombination proteins
Enzymes > 2. Transferases > 2.7  Transferring phosphorus-containing groups > 2.7.7  Nucleotidyltransferases > 2.7.7.7  DNA-directed DNA polymerase
DNA replication proteins > Eukaryotic type > DNA Replication Elongation Factors > DNA polymerase epsilon complex
DNA repair and recombination proteins > Eukaryotic type > SSBR (single strand breaks repair) > BER (base exicision repair) > Long Patch-BER factors > DNA polymerase epsilon complex

Genes in model organisms
Homo sapiens (human): POLE4
Mus musculus (house mouse): Pole4
Drosophila melanogaster (fruit fly): PolE4
Caenorhabditis elegans (nematode): pole-4
Saccharomyces cerevisiae (budding yeast): DPB3, DLS1
Rattus norvegicus (rat): Pole4
Danio rerio (zebrafish): pole4
Schizosaccharomyces pombe (fission yeast): dpb3

Cross-references
GO: 0003887

References
Shimizu K et al. Fidelity of DNA polymerase epsilon holoenzyme from budding yeast Saccharomyces cerevisiae. J Biol Chem 277:37422-9 (2002) doi:10.1074/jbc.M204476200
